RHEA:40499: 1-(9Z-octadecenoyl)-sn-glycero-3-phospho-L-serine + H2O = sn-glycero-3-phospho-L-serine + (9Z)-octadecenoate + H(+)

Participants:
- 1-(9Z-octadecenoyl)-sn-glycero-3-phospho-L-serine [1-oleoyl-sn-glycero-3-phosphoserine(1−)]: CHEBI:74617; formula C24H45NO9P, charge -1; SMILES CCCCCCCC/C=C\CCCCCCCC(=O)OC[C@@H](O)COP(=O)([O-])OC[C@H]([NH3+])C(=O)[O-]
- H2O [water]: CHEBI:15377; formula H2O, charge 0; SMILES O
- sn-glycero-3-phospho-L-serine [sn-glycero-3-phosphoserine(1−)]: CHEBI:64765; formula C6H13NO8P, charge -1; SMILES [NH3+][C@@H](COP(=O)([O-])OC[C@H](O)CO)C(=O)[O-]
- (9Z)-octadecenoate [oleate]: CHEBI:30823; formula C18H33O2, charge -1; SMILES CCCCCCCC/C=C\CCCCCCCC(=O)[O-]
- H(+) [hydron]: CHEBI:15378; formula H, charge 1; SMILES [H+]
Reaction SMILES (left to right): CCCCCCCC/C=C\CCCCCCCC(=O)OC[C@@H](O)COP(=O)([O-])OC[C@H]([NH3+])C(=O)[O-].[H]O[H]>>[NH3+][C@@H](COP(=O)([O-])OC[C@H](O)CO)C(=O)[O-].CCCCCCCC/C=C\CCCCCCCC(=O)[O-].[H+]
Status: approved, chemically balanced.
Specific form of: a 1-acyl-sn-glycero-3-phospho-L-serine + H2O = sn-glycero-3-phospho-L-serine + a fatty acid + H(+) (RHEA:32979)

Enzymes curated in Swiss-Prot (22 proteins, 10 organisms):
- Homo sapiens (Human): LIPC, Hepatic triacylglycerol lipase (P11150; physiological direction left-to-right; by similarity); PLA1A, Phospholipase A1 member A (Q53H76; physiological direction left-to-right; experimental; PMID:10196188); PNPLA7, Patatin-like phospholipase domain-containing protein 7 (Q6ZV29; physiological direction left-to-right; by similarity); ABHD12, Lysophosphatidylserine lipase ABHD12 (Q8N2K0; physiological direction left-to-right; experimental; PMID:25290914, PMID:30237167, PMID:33571455)
- Mus musculus (Mouse): Pnpla7, Patatin-like phospholipase domain-containing protein 7 (A2AJ88; physiological direction left-to-right; experimental; PMID:28887301); Lipc, Hepatic triacylglycerol lipase (P27656; physiological direction left-to-right; by similarity); Pla1a, Phospholipase A1 member A (Q8VI78; physiological direction left-to-right; by similarity); Abhd12, Lysophosphatidylserine lipase ABHD12 (Q99LR1; physiological direction left-to-right; experimental; PMID:23297193)
- Rattus norvegicus (Rat): Lipc, Hepatic triacylglycerol lipase (P07867; physiological direction left-to-right; experimental; PMID:1531641); Pla1a, Phospholipase A1 member A (P97535; physiological direction left-to-right; experimental; PMID:8999922); Pnpla7, Patatin-like phospholipase domain-containing protein 7 (Q5BK26; physiological direction left-to-right; by similarity); Abhd12, Lysophosphatidylserine lipase ABHD12 (Q6AYT7; by similarity)
- Bos taurus (Bovine): ABHD12, Lysophosphatidylserine lipase ABHD12 (Q08DW9; by similarity); LIPC, Hepatic triacylglycerol lipase (Q3SZ79; physiological direction left-to-right; by similarity); PLA1A, Phospholipase A1 member A (Q5E9H0; physiological direction left-to-right; by similarity)
- Danio rerio (Zebrafish) (Brachydanio rerio): abhd12, Lysophosphatidylserine lipase ABHD12 (Q08C93; by similarity); pla1a, Phospholipase A1 member A (Q6NYZ4; physiological direction left-to-right; by similarity)
- Gallus gallus (Chicken): ABHD12, Lysophosphatidylserine lipase ABHD12 (Q5ZIN0; by similarity)
- Macaca fascicularis (Crab-eating macaque) (Cynomolgus monkey): ABHD12, Lysophosphatidylserine lipase ABHD12 (Q4R766; by similarity)
- Oryctolagus cuniculus (Rabbit): LIPC, Hepatic triacylglycerol lipase (O46559; physiological direction left-to-right; by similarity)
- Pongo abelii (Sumatran orangutan) (Pongo pygmaeus abelii): PLA1A, Phospholipase A1 member A (Q5RBQ5; physiological direction left-to-right; by similarity)
- Xenopus tropicalis (Western clawed frog) (Silurana tropicalis): abhd12, Lysophosphatidylserine lipase ABHD12 (B4F753; by similarity)

Literature: PMID:38447580, PMID:28887301, PMID:1531641, PMID:25290914, PMID:8999922, PMID:23297193, PMID:33571455
